Disease: Ain-Naz type of dysostosis multiplex
KEGG disease H02729
Category: Congenital malformation

Ain-Naz type of dysostosis multiplex (DMAN) is a severe inherited skeletal dysplasia which resembles GlcNAc-1-phosphotransferase (GNPT) deficiency. It has been reported that mutations in LYSET/TMEM251 cause DMAN. Recently, LYSET has been discovered as a key regulator of the M6P pathway. LYSET is a Golgi-localized transmembrane protein important for the retention of the GNPT complex in the Golgi apparatus. GNPT is the enzyme that catalyzes the transfer of M6P.

## Genes
* LYSET (lysosomal enzyme trafficking factor)

## Classification
* Human diseases in ICD-11 classification > 05 Endocrine, nutritional or metabolic diseases > Metabolic disorders > Inborn errors of metabolism > 5C56  Lysosomal diseases

## Cross-references
* ICD-11: 5C56.3Y
* OMIM: 619345

## References
* Ain NU et al. Biallelic TMEM251 variants in patients with severe skeletal dysplasia and extreme short stature. Hum Mutat 42:89-101 (2021) doi:10.1002/humu.24139
* Qiao W et al. LYSET/TMEM251- a novel key component of the mannose 6-phosphate pathway. Autophagy 19:2143-2145 (2023) doi:10.1080/15548627.2023.2167376
* Zhang B et al. LYSET/TMEM251/GCAF is critical for autophagy and lysosomal function by regulating the mannose-6-phosphate (M6P) pathway. Autophagy 19:1596-1598 (2023) doi:10.1080/15548627.2023.2167375
